MNXR192575: 5,10-Methylenetetrahydromethanopterin:coenzyme-F420 oxidoreductase

Reaction: 5,10-methylenetetrahydromethanopterin + Reduced coenzyme F420 + 4 H(+) = 5-methyl-5,6,7,8-tetrahydromethanopterin + coenzyme gamma-F420-2
Mass and charge balanced.
EC numbers: 1.5.98.2 (5,10-methylenetetrahydromethanopterin reductase); 1.5.99.11 (Transferred entry: 1.5.98.2)

The same reaction in each source database:
- ModelSEED rxn03085 (5,10-Methylenetetrahydromethanopterin:coenzyme-F420 oxidoreductase; R04464): Reduced coenzyme F420 + 5,10-Methylenetetrahydromethanopterin = H+ + Coenzyme F420 + 5-Methyl-H4MPT
